Caption: Examples of ontology structure and the power of ontological analysis. Gene Ontology (GO) (A), Mammalian Phenotype Ontology (MP) (B), and Human Disease Ontology (C) terms related to atherosclerosis. (D) Bioinformatics analysis result for VisuaL Annotated Display (VLAD) illustrating the statistically significant GO categories overrepresented among the 100 highest-expressed genes in atherosclerotic aortas of mouse and rabbit translational models. The width of the color bar represents the relative “strength” of a particular GO pathway representation among the highest-expressed genes and exemplifies similarities and differences between models, green bar = mouse, red bar = rabbit.
Paper: The Transcriptomic Toolbox: Resources for Interpreting Large Gene Expression Data within a Precision Medicine Context for Metabolic Disease Atherosclerosis. Caralina Marín de Evsikova, et al. J Pers Med. 2019 Jun;9(2):21. PMC6617151, F7
Pathway figure: Examples of ontology structure and the power of ontological analysis
